Candidate Homo sapiens genes, from OCR of the figure and alias matching: LIN7C, EGF, SLI1, EGFR, ECT2, GRB2, PTPN11, RHOA, MARK1, KSR1, FOXB1, HOXB5

Caption: Activation of the EGFR-Ras-MAPK pathway in C. elegans vulval development is initiated when LIN-3/EGF ligand secreted by the gonadal anchor cell (AC) binds to the LET-23/EGFR receptor, causing it to dimerize and undergo autophosphorylation (; ). This event allows the SEM-5/Grb2 adaptor to bind phosphorylated LET-23 and recruit the SOS-1/Sos1 guanine nucleotide exchange factor (GEF) (; ). SOS-1 promotes the exchange of GDP for GTP on the LET-60/Ras GTPase, which in turn activates a protein kinase cascade that includes LIN-45/Raf, MEK-2/MEK, and MPK-1/MAPK/ERK (; ; ; ; ; ; ). Targets of MPK-1 phosphorylation include the complex of LIN-1/Ets and LIN-31/FoxB1, which dissociates after phosphorylation, thereby allowing activated LIN-31 to promote the acquisition of vulval cell fates (). Additional positive regulators of vulval fates include SUR-2/Med23 and LIN-39/Hox-B5, a member of the homeobox family of proteins (; ). Known negative regulators include members of the SynMuv group of proteins and CBP-1/p300 (; ). Pathway modulators include LIN-2/CASK, LIN-7/Lin-7C, and LIN-10/APBA2, which mediate the subcellular localization of LET-23 and UNC-101/AP-1μ-1 and APM-1/AP-1μ-2, which promote LET-23 endocytotic recycling (; ; ; ). SLI-1/c-Cbl negatively regulates the pathway by targeting activated LET-23 for internalization and degradation (; ). The roles of ARK-1/Ack and DEP-1/Dep1/Scc in inhibiting LET-23 signaling are not yet understood. RHO-1/RhoA and its GEF, ECT-2/Ect2, positively regulate the pathway downstream of SEM-5 (). The role of the PTP-2/PTPN11 protein tyrosine phosphatase is not well understood, but it may act at several nodes upstream of LET-60 signaling (; ). LET-60 GTP hydrolysis is stimulated by GAP-1/Gap1 (). The putative scaffold proteins KSR-1/Ksr1 and SUR-8/Sur8 are required for robust signaling downstream of LET-60 (; ; ; ). SUR-5/Sur5/AACS, an aminoacyl CoA synthase, inhibits the pathway at the level of LET-60 through an unknown mechanism (). MPK-1/MAPK/ERK is dephosphorylated by the MAPK phosphatase (MKP) family protein LIP-1/MKP, which renders it inactive (). In addition, KSR-1 activity is regulated in part by zinc ion concentrations that are controlled through CDF-1/Znt1 and SUR-7/CDF, by the SUR-6/PP2A protein serine/threonine phosphotase, and by the PAR-1/MARK1 kinase (; ; ; ). Yellow fill indicates proteins that were first implicated in EGFR-Ras-MAPK signaling through studies in C. elegans.
Paper: Cancer models in C. elegans. Natalia V. Kirienko, et al. Dev Dyn. ;239(5):1413-1448. PMC4098942, Figure 3
Pathway figure: Cancer model pathway
